RHEA:36163: nicotinate phosphoribosyltransferase

Enzyme classification: EC 6.3.4.21, nicotinate phosphoribosyltransferase
Equation: 5-phospho-alpha-D-ribose 1-diphosphate + nicotinate + ATP + H2O = nicotinate beta-D-ribonucleotide + ADP + phosphate + diphosphate
Left side:
- 5-phospho-alpha-D-ribose 1-diphosphate [5-O-phosphonato-α-D-ribofuranosyl diphosphate(5−)]: CHEBI:58017; formula C5H8O14P3, charge -5; SMILES O=P([O-])([O-])OC[C@H]1O[C@H](OP(=O)([O-])OP(=O)([O-])[O-])[C@H](O)[C@@H]1O
- nicotinate: CHEBI:32544; formula C6H4NO2, charge -1; SMILES O=C([O-])c1cccnc1
- ATP [ATP(4−)]: CHEBI:30616; formula C10H12N5O13P3, charge -4; SMILES Nc1ncnc2c1ncn2[C@@H]1O[C@H](COP(=O)([O-])OP(=O)([O-])OP(=O)([O-])[O-])[C@@H](O)[C@H]1O
- H2O [water]: CHEBI:15377; formula H2O, charge 0; SMILES O
Right side:
- nicotinate beta-D-ribonucleotide [nicotinate D-ribonucleotide(2−)]: CHEBI:57502; formula C11H12NO9P, charge -2; SMILES O=C([O-])c1ccc[n+]([C@@H]2O[C@H](COP(=O)([O-])[O-])[C@@H](O)[C@H]2O)c1
- ADP [ADP(3−)]: CHEBI:456216; formula C10H12N5O10P2, charge -3; SMILES Nc1ncnc2c1ncn2[C@@H]1O[C@H](COP(=O)([O-])OP(=O)([O-])[O-])[C@@H](O)[C@H]1O
- phosphate [hydrogenphosphate]: CHEBI:43474; formula HO4P, charge -2; SMILES O=P([O-])([O-])O
- diphosphate [diphosphate(3−)]: CHEBI:33019; formula HO7P2, charge -3; SMILES O=P([O-])([O-])OP(=O)([O-])O
Reaction SMILES (left to right): O=P([O-])([O-])OC[C@H]1O[C@H](OP(=O)([O-])OP(=O)([O-])[O-])[C@H](O)[C@@H]1O.O=C([O-])C1=CC=CN=C1.NC1=NC=NC2=C1N=CN2[C@@H]1O[C@H](COP(=O)([O-])OP(=O)([O-])OP(=O)([O-])[O-])[C@@H](O)[C@H]1O.[H]O[H]>>O=C([O-])C1=CC=C[N+]([C@@H]2O[C@H](COP(=O)([O-])[O-])[C@@H](O)[C@H]2O)=C1.NC1=NC=NC2=C1N=CN2[C@@H]1O[C@H](COP(=O)([O-])OP(=O)([O-])[O-])[C@@H](O)[C@H]1O.O=P([O-])([O-])O.O=P([O-])([O-])OP(=O)([O-])O
Status: approved, chemically balanced.
Gene Ontology function: GO:0004516 nicotinate phosphoribosyltransferase activity
Cross-references: EcoCyc NICOTINATEPRIBOSYLTRANS-RXN; MetaCyc NICOTINATEPRIBOSYLTRANS-RXN; Reactome R-HSA-197186.6; KEGG R01724

Enzymes curated in Swiss-Prot (163 proteins, 159 organisms):
- Acinetobacter baylyi (strain ATCC 33305 / BD413 / ADP1): pncB, Nicotinate phosphoribosyltransferase (Q6F6W1; physiological direction left-to-right; experimental; PMID:20926389)
- Escherichia coli (strain K12): pncB, Nicotinate phosphoribosyltransferase (P18133; experimental; PMID:2211655)
- Homo sapiens (Human): NAPRT, Nicotinate phosphoribosyltransferase (Q6XQN6; experimental; PMID:17604275, PMID:21742010, PMID:26042198)
- Mycobacterium tuberculosis (strain ATCC 25618 / H37Rv): pncB2, Nicotinate phosphoribosyltransferase pncB2 (P9WJI7; experimental; PMID:18490451); pncB1, Nicotinate phosphoribosyltransferase pncB1 (P9WJI9; experimental; PMID:18490451)
- Saccharomyces cerevisiae (strain ATCC 204508 / S288c) (Baker's yeast): NPT1, Nicotinate phosphoribosyltransferase (P39683; experimental; PMID:9521740)
- Salmonella typhimurium (strain LT2 / SGSC1412 / ATCC 700720): pncB, Nicotinate phosphoribosyltransferase (P22253; experimental; PMID:7503993, PMID:9521740, PMID:9521741)
- Acidovorax ebreus (strain TPSY) (Diaphorobacter sp. (strain TPSY)): pncB, Nicotinate phosphoribosyltransferase (B9MHC7; by sequence model)
- Acidovorax sp. (strain JS42): pncB, Nicotinate phosphoribosyltransferase (A1W8S8; by sequence model)
- Acinetobacter baumannii (strain ACICU): pncB, Nicotinate phosphoribosyltransferase (B2I1P1; by sequence model)
- Acinetobacter baumannii (strain ATCC 17978 / DSM 105126 / CIP 53.77 / LMG 1025 / NCDC KC755 / 5377): pncB, Nicotinate phosphoribosyltransferase (A3MA25; by sequence model)
- Agrobacterium fabrum (strain C58 / ATCC 33970) (Agrobacterium tumefaciens (strain C58)): pncB, Nicotinate phosphoribosyltransferase (Q8UIS9; by sequence model)
- Arabidopsis thaliana (Mouse-ear cress): NAPRT2, Nicotinate phosphoribosyltransferase 2 (Q84WV8; by similarity); NAPRT1, Nicotinate phosphoribosyltransferase 1 (Q8RWM2; by similarity)
- Bacillus subtilis (strain 168): pncB, Nicotinate phosphoribosyltransferase (O32090; by similarity)
- Bartonella bacilliformis (strain ATCC 35685 / KC583 / Herrer 020/F12,63): pncB, Nicotinate phosphoribosyltransferase (A1UUA2; by sequence model)
- Bartonella henselae (strain ATCC 49882 / DSM 28221 / CCUG 30454 / Houston 1) (Rochalimaea henselae): pncB, Nicotinate phosphoribosyltransferase (Q6G5H6; by sequence model)
- Bartonella quintana (strain Toulouse) (Rochalimaea quintana): pncB, Nicotinate phosphoribosyltransferase (Q6G0X7; by sequence model)
- Bartonella tribocorum (strain DSM 28219 / CCUG 45778 / CIP 105476 / IBS 506): pncB, Nicotinate phosphoribosyltransferase (A9ILN1; by sequence model)
- Bordetella bronchiseptica (strain ATCC BAA-588 / NCTC 13252 / RB50) (Alcaligenes bronchisepticus): pncB, Nicotinate phosphoribosyltransferase (Q7WCZ8; by sequence model)
- Bordetella parapertussis (strain 12822 / ATCC BAA-587 / NCTC 13253): pncB, Nicotinate phosphoribosyltransferase (Q7W5G3; by sequence model)
- Bordetella pertussis (strain Tohama I / ATCC BAA-589 / NCTC 13251): pncB, Nicotinate phosphoribosyltransferase (Q7VTF7; by sequence model)
- Bordetella petrii (strain ATCC BAA-461 / DSM 12804 / CCUG 43448 / CIP 107267 / Se-1111R): pncB, Nicotinate phosphoribosyltransferase (A9IIC5; by sequence model)
- Bos taurus (Bovine): NAPRT, Nicotinate phosphoribosyltransferase (A5PK51; by similarity)
- Bradyrhizobium diazoefficiens (strain JCM 10833 / BCRC 13528 / IAM 13628 / NBRC 14792 / USDA 110): pncB, Nicotinate phosphoribosyltransferase (Q89SS3; by sequence model)
- Bradyrhizobium sp. (strain BTAi1 / ATCC BAA-1182): pncB, Nicotinate phosphoribosyltransferase (A5E8V7; by sequence model)
- Bradyrhizobium sp. (strain ORS 278): pncB, Nicotinate phosphoribosyltransferase (A4YK54; by sequence model)
- Brucella abortus (strain 2308): pncB, Nicotinate phosphoribosyltransferase (Q2YNV6; by sequence model)
- Brucella abortus (strain S19): pncB, Nicotinate phosphoribosyltransferase (B2S8A9; by sequence model)
- Brucella abortus biovar 1 (strain 9-941): pncB, Nicotinate phosphoribosyltransferase (Q57FQ9; by sequence model)
- Brucella anthropi (strain ATCC 49188 / DSM 6882 / CCUG 24695 / JCM 21032 / LMG 3331 / NBRC 15819 / NCTC 12168 / Alc 37) (Ochrobactrum anthropi): pncB, Nicotinate phosphoribosyltransferase (A6WV52; by sequence model)
- Brucella canis (strain ATCC 23365 / NCTC 10854 / RM-666): pncB, Nicotinate phosphoribosyltransferase (A9M757; by sequence model)
- Brucella melitensis biotype 1 (strain ATCC 23456 / CCUG 17765 / NCTC 10094 / 16M): pncB, Nicotinate phosphoribosyltransferase (Q8YEP2; by sequence model)
- Brucella melitensis biotype 2 (strain ATCC 23457): pncB, Nicotinate phosphoribosyltransferase (C0RGH3; by sequence model)
- Brucella suis (strain ATCC 23445 / NCTC 10510): pncB, Nicotinate phosphoribosyltransferase (B0CIM5; by sequence model)
- Brucella suis biovar 1 (strain 1330): pncB, Nicotinate phosphoribosyltransferase (Q8G340; by sequence model)
- Buchnera aphidicola subsp. Acyrthosiphon pisum (strain 5A): pncB, Nicotinate phosphoribosyltransferase (B8D9E6; by sequence model)
- Buchnera aphidicola subsp. Acyrthosiphon pisum (strain APS) (Acyrthosiphon pisum symbiotic bacterium): pncB, Nicotinate phosphoribosyltransferase (P57442; by sequence model)
- Buchnera aphidicola subsp. Acyrthosiphon pisum (strain Tuc7): pncB, Nicotinate phosphoribosyltransferase (B8D7P8; by sequence model)
- Buchnera aphidicola subsp. Schizaphis graminum (strain Sg): pncB, Nicotinate phosphoribosyltransferase (Q8K9I6; by sequence model)
- Burkholderia ambifaria (strain ATCC BAA-244 / DSM 16087 / CCUG 44356 / LMG 19182 / AMMD) (Burkholderia cepacia (strain AMMD)): pncB, Nicotinate phosphoribosyltransferase (Q0BH38; by sequence model)
- Burkholderia ambifaria (strain MC40-6): pncB, Nicotinate phosphoribosyltransferase (B1YVJ0; by sequence model)
- Burkholderia cenocepacia (strain HI2424): pncB, Nicotinate phosphoribosyltransferase (A0K5S6; by sequence model)
- Burkholderia mallei (strain ATCC 23344): pncB, Nicotinate phosphoribosyltransferase (Q62LW1; by sequence model)
- Burkholderia orbicola (strain AU 1054): pncB, Nicotinate phosphoribosyltransferase (Q1BXX4; by sequence model)
- Burkholderia orbicola (strain MC0-3): pncB, Nicotinate phosphoribosyltransferase (B1JY80; by sequence model)
- Burkholderia pseudomallei (strain K96243): pncB, Nicotinate phosphoribosyltransferase (Q63S63; by sequence model)
- Burkholderia vietnamiensis (strain G4 / LMG 22486) (Burkholderia cepacia (strain R1808)): pncB, Nicotinate phosphoribosyltransferase (A4JCM8; by sequence model)
- Caenorhabditis elegans: nprt-1, Nicotinate phosphoribosyltransferase (Q95XX1; by similarity)
- Chelativorans sp. (strain BNC1): pncB, Nicotinate phosphoribosyltransferase (Q11HJ2; by sequence model)
- Chromobacterium violaceum (strain ATCC 12472 / DSM 30191 / JCM 1249 / CCUG 213 / NBRC 12614 / NCIMB 9131 / NCTC 9757 / MK): pncB, Nicotinate phosphoribosyltransferase (Q7NSK2; by sequence model)
- Chromohalobacter israelensis (strain ATCC BAA-138 / DSM 3043 / CIP 106854 / NCIMB 13768 / 1H11) (Chromohalobacter salexigens): pncB, Nicotinate phosphoribosyltransferase (Q1QZ10; by sequence model)
- Citrobacter koseri (strain ATCC BAA-895 / CDC 4225-83 / SGSC4696): pncB, Nicotinate phosphoribosyltransferase (A8AIE5; by sequence model)
- Cronobacter sakazakii (strain ATCC BAA-894) (Enterobacter sakazakii): pncB, Nicotinate phosphoribosyltransferase (A7MEW8; by sequence model)
- Cupriavidus necator (strain ATCC 17699 / DSM 428 / KCTC 22496 / NCIMB 10442 / H16 / Stanier 337) (Ralstonia eutropha): pncB, Nicotinate phosphoribosyltransferase (Q0K8J9; by sequence model)
- Danio rerio (Zebrafish) (Brachydanio rerio): naprt, Nicotinate phosphoribosyltransferase (Q6P3H4; by similarity)
- Desulforapulum autotrophicum (strain ATCC 43914 / DSM 3382 / VKM B-1955 / HRM2) (Desulfobacterium autotrophicum): pncB, Nicotinate phosphoribosyltransferase (C0QFM5; by sequence model)
- Dictyostelium discoideum (Social amoeba): naprt, Nicotinate phosphoribosyltransferase (Q55G10; by similarity)
- Drosophila melanogaster (Fruit fly): Naprt, Nicotinate phosphoribosyltransferase (Q9VQX4; by similarity)
- Ectopseudomonas mendocina (strain ymp) (Pseudomonas mendocina): pncB, Nicotinate phosphoribosyltransferase (A4XS60; by sequence model)
- Edwardsiella ictaluri (strain 93-146): pncB, Nicotinate phosphoribosyltransferase (C5BD56; by sequence model)
- Enterobacter sp. (strain 638): pncB, Nicotinate phosphoribosyltransferase (A4W8V0; by sequence model)
- Erwinia tasmaniensis (strain DSM 17950 / CFBP 7177 / CIP 109463 / NCPPB 4357 / Et1/99): pncB, Nicotinate phosphoribosyltransferase (B2VC92; by sequence model)
- Escherichia coli (strain 55989 / EAEC): pncB, Nicotinate phosphoribosyltransferase (B7LE31; by sequence model)
- Escherichia coli (strain K12 / DH10B): pncB, Nicotinate phosphoribosyltransferase (B1X8N5; by sequence model)
- Escherichia coli (strain K12 / MC4100 / BW2952): pncB, Nicotinate phosphoribosyltransferase (C4ZQ57; by sequence model)
- Escherichia coli (strain SE11): pncB, Nicotinate phosphoribosyltransferase (B6I904; by sequence model)
- Escherichia coli (strain SMS-3-5 / SECEC): pncB, Nicotinate phosphoribosyltransferase (B1LJT2; by sequence model)
- Escherichia coli O127:H6 (strain E2348/69 / EPEC): pncB, Nicotinate phosphoribosyltransferase (B7UN17; by sequence model)
- Escherichia coli O139:H28 (strain E24377A / ETEC): pncB, Nicotinate phosphoribosyltransferase (A7ZK22; by sequence model)
- Escherichia coli O157:H7: pncB, Nicotinate phosphoribosyltransferase (Q8XDE8; by sequence model)
- Escherichia coli O157:H7 (strain EC4115 / EHEC): pncB, Nicotinate phosphoribosyltransferase (B5YT65; by sequence model)
- Escherichia coli O17:K52:H18 (strain UMN026 / ExPEC): pncB, Nicotinate phosphoribosyltransferase (B7N398; by sequence model)
- Escherichia coli O45:K1 (strain S88 / ExPEC): pncB, Nicotinate phosphoribosyltransferase (B7MHP0; by sequence model)
- Escherichia coli O6:H1 (strain CFT073 / ATCC 700928 / UPEC): pncB, Nicotinate phosphoribosyltransferase (Q8FJ98; by sequence model)
- Escherichia coli O7:K1 (strain IAI39 / ExPEC): pncB, Nicotinate phosphoribosyltransferase (B7NM43; by sequence model)
- Escherichia coli O8 (strain IAI1): pncB, Nicotinate phosphoribosyltransferase (B7M860; by sequence model)
- Escherichia coli O81 (strain ED1a): pncB, Nicotinate phosphoribosyltransferase (B7MS49; by sequence model)
- Escherichia coli O9:H4 (strain HS): pncB, Nicotinate phosphoribosyltransferase (A7ZYN4; by sequence model)
- Escherichia fergusonii (strain ATCC 35469 / DSM 13698 / CCUG 18766 / IAM 14443 / JCM 21226 / LMG 7866 / NBRC 102419 / NCTC 12128 / CDC 0568-73): pncB, Nicotinate phosphoribosyltransferase (B7LNU8; by sequence model)
- Gillisella ampelina (strain ATCC BAA-846 / DSM 112012 / S4) (Agrobacterium vitis): pncB, Nicotinate phosphoribosyltransferase (B9JYR4; by sequence model)
- Herminiimonas arsenicoxydans: pncB, Nicotinate phosphoribosyltransferase (A4G168; by sequence model)
- Mesorhizobium japonicum (strain LMG 29417 / CECT 9101 / MAFF 303099) (Mesorhizobium loti (strain MAFF 303099)): pncB, Nicotinate phosphoribosyltransferase (Q98D24; by sequence model)
- Methanococcoides burtonii (strain DSM 6242 / NBRC 107633 / OCM 468 / ACE-M): pncB, Nicotinate phosphoribosyltransferase (Q12Z05; by sequence model)
- Methanosarcina acetivorans (strain ATCC 35395 / DSM 2834 / JCM 12185 / C2A): pncB, Nicotinate phosphoribosyltransferase (Q8TMW6; by sequence model)
- Methanosarcina mazei (strain ATCC BAA-159 / DSM 3647 / Goe1 / Go1 / JCM 11833 / OCM 88) (Methanosarcina frisia): pncB, Nicotinate phosphoribosyltransferase (Q8PSJ3; by sequence model)
- Mus musculus (Mouse): Naprt, Nicotinate phosphoribosyltransferase (Q8CC86; by similarity)
- Mycobacterium tuberculosis (strain CDC 1551 / Oshkosh): pncB2, Nicotinate phosphoribosyltransferase pncB2 (P9WJI6); pncB1, Nicotinate phosphoribosyltransferase pncB1 (P9WJI8)
- Neisseria gonorrhoeae (strain ATCC 700825 / FA 1090): pncB, Nicotinate phosphoribosyltransferase (Q5F836; by sequence model)
- Neisseria gonorrhoeae (strain NCCP11945): pncB, Nicotinate phosphoribosyltransferase (B4RL23; by sequence model)
- Neisseria meningitidis serogroup A / serotype 4A (strain DSM 15465 / Z2491): pncB, Nicotinate phosphoribosyltransferase (Q9JTM8; by sequence model)
- Neisseria meningitidis serogroup B (strain ATCC BAA-335 / MC58): pncB, Nicotinate phosphoribosyltransferase (Q9JYM9; by sequence model)
- Neisseria meningitidis serogroup C (strain 053442): pncB, Nicotinate phosphoribosyltransferase (A9M0T9; by sequence model)
- Nitrobacter hamburgensis (strain DSM 10229 / NCIMB 13809 / X14): pncB, Nicotinate phosphoribosyltransferase (Q1QI14; by sequence model)
- Pectobacterium atrosepticum (strain SCRI 1043 / ATCC BAA-672) (Erwinia carotovora subsp. atroseptica): pncB, Nicotinate phosphoribosyltransferase (Q6D454; by sequence model)
- Pectobacterium carotovorum subsp. carotovorum (strain PC1): pncB, Nicotinate phosphoribosyltransferase (C6DFB8; by sequence model)
- Photobacterium profundum (strain SS9): pncB, Nicotinate phosphoribosyltransferase (Q6LRA6; by sequence model)
- Photorhabdus laumondii subsp. laumondii (strain DSM 15139 / CIP 105565 / TT01) (Photorhabdus luminescens subsp. laumondii): pncB, Nicotinate phosphoribosyltransferase (Q7N621; by sequence model)
- Polaromonas sp. (strain JS666 / ATCC BAA-500): pncB, Nicotinate phosphoribosyltransferase (Q128P8; by sequence model)
- Proteus mirabilis (strain HI4320): pncB, Nicotinate phosphoribosyltransferase (B4EVC0; by sequence model)
- Pseudomonas aeruginosa (strain ATCC 15692 / DSM 22644 / CIP 104116 / JCM 14847 / LMG 12228 / 1C / PRS 101 / PAO1): pncB1, Nicotinate phosphoribosyltransferase 1 (Q9HUP4; by sequence model); pncB2, Nicotinate phosphoribosyltransferase 2 (Q9HW26; by sequence model)
- Pseudomonas fluorescens (strain Pf0-1): pncB, Nicotinate phosphoribosyltransferase (Q3KIW4; by sequence model)
- Pseudomonas putida (strain ATCC 47054 / DSM 6125 / CFBP 8728 / NCIMB 11950 / KT2440): pncB, Nicotinate phosphoribosyltransferase (Q88DF7; by sequence model)
- Pseudomonas putida (strain ATCC 700007 / DSM 6899 / JCM 31910 / BCRC 17059 / LMG 24140 / F1): pncB, Nicotinate phosphoribosyltransferase (A5W9Q6; by sequence model)
- Pseudomonas putida (strain GB-1): pncB, Nicotinate phosphoribosyltransferase (B0KKX3; by sequence model)
- Pseudomonas savastanoi pv. phaseolicola (strain 1448A / Race 6) (Pseudomonas syringae pv. phaseolicola (strain 1448A / Race 6)): pncB, Nicotinate phosphoribosyltransferase (Q48NY1; by sequence model)
- Pseudomonas syringae pv. syringae (strain B728a): pncB, Nicotinate phosphoribosyltransferase (Q4ZYV7; by sequence model)
- Pseudomonas syringae pv. tomato (strain ATCC BAA-871 / DC3000): pncB, Nicotinate phosphoribosyltransferase (Q87VL5; by sequence model)
- Psychromonas ingrahamii (strain DSM 17664 / CCUG 51855 / 37): pncB, Nicotinate phosphoribosyltransferase (A1SVJ9; by sequence model)
- Ralstonia nicotianae (strain ATCC BAA-1114 / GMI1000) (Ralstonia solanacearum): pncB, Nicotinate phosphoribosyltransferase (Q8Y0L2; by sequence model)
- Ralstonia pickettii (strain 12J): pncB, Nicotinate phosphoribosyltransferase (B2U8V2; by sequence model)
- Rattus norvegicus (Rat): Naprt, Nicotinate phosphoribosyltransferase (Q6XQN1; by similarity)
- Rhizobium etli (strain ATCC 51251 / DSM 11541 / JCM 21823 / NBRC 15573 / CFN 42): pncB, Nicotinate phosphoribosyltransferase (Q2KDT0; by sequence model)
- Rhizobium etli (strain CIAT 652): pncB, Nicotinate phosphoribosyltransferase (B3PXL5; by sequence model)
- Rhizobium leguminosarum bv. trifolii (strain WSM2304): pncB, Nicotinate phosphoribosyltransferase (B5ZWU4; by sequence model)
- Rhizobium meliloti (strain 1021) (Ensifer meliloti) (Sinorhizobium meliloti): pncB, Nicotinate phosphoribosyltransferase (Q92S49; by sequence model)
- Rhizobium rhizogenes (strain K84 / ATCC BAA-868) (Agrobacterium radiobacter): pncB, Nicotinate phosphoribosyltransferase (B9J6S5; by sequence model)
- Salmonella agona (strain SL483): pncB, Nicotinate phosphoribosyltransferase (B5F1U0; by sequence model)
- Salmonella arizonae (strain ATCC BAA-731 / CDC346-86 / RSK2980): pncB, Nicotinate phosphoribosyltransferase (A9MHU8; by sequence model)
- Salmonella choleraesuis (strain SC-B67): pncB, Nicotinate phosphoribosyltransferase (Q57QZ3; by sequence model)
- Salmonella dublin (strain CT_02021853): pncB, Nicotinate phosphoribosyltransferase (B5FQ81; by sequence model)
- Salmonella enteritidis PT4 (strain P125109): pncB, Nicotinate phosphoribosyltransferase (B5QZD8; by sequence model)
- Salmonella gallinarum (strain 287/91 / NCTC 13346): pncB, Nicotinate phosphoribosyltransferase (B5R8M1; by sequence model)
- Salmonella heidelberg (strain SL476): pncB, Nicotinate phosphoribosyltransferase (B4TDS5; by sequence model)
- Salmonella newport (strain SL254): pncB, Nicotinate phosphoribosyltransferase (B4T172; by sequence model)
- Salmonella paratyphi A (strain AKU_12601): pncB, Nicotinate phosphoribosyltransferase (B5BBM4; by sequence model)
- Salmonella paratyphi A (strain ATCC 9150 / SARB42): pncB, Nicotinate phosphoribosyltransferase (Q5PGD8; by sequence model)
- Salmonella paratyphi B (strain ATCC BAA-1250 / SPB7): pncB, Nicotinate phosphoribosyltransferase (A9N6Y6; by sequence model)
- Salmonella paratyphi C (strain RKS4594): pncB, Nicotinate phosphoribosyltransferase (C0PXX2; by sequence model)
- Salmonella schwarzengrund (strain CVM19633): pncB, Nicotinate phosphoribosyltransferase (B4TRW6; by sequence model)
- Salmonella typhi: pncB, Nicotinate phosphoribosyltransferase (Q8Z7Y9; by sequence model)
- Schizosaccharomyces pombe (strain 972 / ATCC 24843) (Fission yeast): SPAC1486.06, Probable nicotinate phosphoribosyltransferase (Q9UTK3; by similarity)
- Serratia proteamaculans (strain 568): pncB, Nicotinate phosphoribosyltransferase (A8GCJ6; by sequence model)
- Shigella boydii serotype 18 (strain CDC 3083-94 / BS512): pncB, Nicotinate phosphoribosyltransferase (B2TUE4; by sequence model)
- Shigella boydii serotype 4 (strain Sb227): pncB, Nicotinate phosphoribosyltransferase (Q31YR6; by sequence model)
- Shigella dysenteriae serotype 1 (strain Sd197): pncB, Nicotinate phosphoribosyltransferase (Q32E52; by sequence model)
- Shigella flexneri: pncB, Nicotinate phosphoribosyltransferase (Q83LN3; by sequence model)
- Shigella sonnei (strain Ss046): pncB, Nicotinate phosphoribosyltransferase (Q3Z3I9; by sequence model)
- Sinorhizobium fredii (strain NBRC 101917 / NGR234): pncB, Nicotinate phosphoribosyltransferase (C3MFW1; by sequence model)
- Sinorhizobium medicae (strain WSM419) (Ensifer medicae): pncB, Nicotinate phosphoribosyltransferase (A6U5X9; by sequence model)
- Sodalis glossinidius (strain morsitans): pncB, Nicotinate phosphoribosyltransferase (Q2NU84; by sequence model)
- Thermoplasma acidophilum (strain ATCC 25905 / DSM 1728 / JCM 9062 / NBRC 15155 / AMRC-C165): Ta1145, Putative nicotinate phosphoribosyltransferase (Q9HJ28; by similarity)
- Verminephrobacter eiseniae (strain EF01-2): pncB, Nicotinate phosphoribosyltransferase (A1WJL0; by sequence model)
- Vibrio campbellii (strain ATCC BAA-1116): pncB, Nicotinate phosphoribosyltransferase (A7N4I5; by sequence model)
- Vibrio cholerae serotype O1 (strain ATCC 39315 / El Tor Inaba N16961): pncB, Nicotinate phosphoribosyltransferase (Q9KN67; by sequence model)
- Vibrio cholerae serotype O1 (strain ATCC 39541 / Classical Ogawa 395 / O395): pncB, Nicotinate phosphoribosyltransferase (A5F1F1; by sequence model)
- Vibrio cholerae serotype O1 (strain M66-2): pncB, Nicotinate phosphoribosyltransferase (C3LUC2; by sequence model)
- Vibrio parahaemolyticus serotype O3:K6 (strain RIMD 2210633): pncB, Nicotinate phosphoribosyltransferase (Q87JE4; by sequence model)
- Vibrio vulnificus (strain CMCP6): pncB, Nicotinate phosphoribosyltransferase (Q8DA38; by sequence model)
- Vibrio vulnificus (strain YJ016): pncB, Nicotinate phosphoribosyltransferase (Q7MK41; by sequence model)
- Xanthomonas campestris pv. campestris (strain 8004): pncB, Nicotinate phosphoribosyltransferase (Q4UQS8; by sequence model)
- Xanthomonas campestris pv. campestris (strain ATCC 33913 / DSM 3586 / NCPPB 528 / LMG 568 / P 25): pncB, Nicotinate phosphoribosyltransferase (Q8PCP3; by sequence model)
- Xanthomonas campestris pv. campestris (strain B100): pncB, Nicotinate phosphoribosyltransferase (B0RVE9; by sequence model)
- Xanthomonas citri pv. citri (strain 306): pncB, Nicotinate phosphoribosyltransferase (Q8PGU5; by sequence model)
- Xanthomonas euvesicatoria pv. vesicatoria (strain 85-10) (Xanthomonas campestris pv. vesicatoria): pncB, Nicotinate phosphoribosyltransferase (Q3BPD5; by sequence model)
- Xylella fastidiosa (strain 9a5c): pncB, Nicotinate phosphoribosyltransferase (Q9PED1; by sequence model)
- Xylella fastidiosa (strain Temecula1 / ATCC 700964): pncB, Nicotinate phosphoribosyltransferase (Q87EC4; by sequence model)
- Yersinia enterocolitica serotype O:8 / biotype 1B (strain NCTC 13174 / 8081): pncB, Nicotinate phosphoribosyltransferase (A1JMP2; by sequence model)
- Yersinia pestis: pncB, Nicotinate phosphoribosyltransferase (Q8ZG93; by sequence model)
- Yersinia pseudotuberculosis serotype I (strain IP32953): pncB, Nicotinate phosphoribosyltransferase (Q66CG6; by sequence model)
- Yersinia pseudotuberculosis serotype O:1b (strain IP 31758): pncB, Nicotinate phosphoribosyltransferase (A7FJU4; by sequence model)

Literature: PMID:7503993
